Pathway figure: Molecular pathways involved in thyroid cancer progression, immune evasion, and potential therapeutic targets
Paper: Targeting the Purinergic Axis with Phenolic Compounds to Disrupt the Oxidative-Inflammatory Cycle in Thyroid Cancer. Júlia Leão Batista Simões, et al. Int J Mol Sci. 2025 Sep;26(17). PMC12429636, F2
Automatic matches of the figure's words to Homo sapiens gene names (unchecked): TSHR, BRAF, ADO, RET, ABCC6, SRC, ADA, GRB2, BAX

Caption: Molecular pathways involved in thyroid cancer progression, immune evasion, and potential therapeutic targets. The top left panel illustrates a normal thyroid cell, depicting the function of the Sodium-Iodide Symporter (NIS) for iodide uptake and the TSH/TSH-R/cAMP pathway. The top right panel indicates key genetic alterations frequently in anaplastic, follicular, and papillary carcinomas: BRAF V600E, RAS-BRAF-MEK-ERK pathway mutations, PAX8-PPARγ rearrangements, and RET/PTC fusions, which contribute to the development of anaplastic, follicular, and papillary carcinomas. The central diagram below details complex signaling networks within the tumor microenvironment (TME) that promote tumor survival and immunosuppression. Extracellular ATP (eATP), released due to metabolic stress or cellular damage, can activate purinergic receptors like P2X7 or stimulate adenosine production via CD39 and CD73. Adenosine (Ado) can bind to A2B or A2A adenosine receptors. A2B activation, often via VEGF stimulation, can lead to the production of eATP, contributing to a cycle of pro-tumorigenic signaling. A2A activation, stimulated by growth factors and RTKs, activates the PI3K/Akt/mTORC1 pathway, promoting protein synthesis and cell survival, and also contributes to immunosuppression. CD39 and CD73 facilitate the conversion of eATP to adenosine, a potent immunosuppressant. Intracellularly, metabolic stress and reactive oxygen species (ROS) can influence pro-apoptotic (e.g., Bak/Bax) and anti-apoptotic (e.g., Bcl-2) pathways. ROS can also contribute to the activation of the nuclear factor kappa B (NF-κB): p50/p65/c-Rel, which typically promotes an anti-apoptotic response and can also activate immune responses. However, persistent or dysregulated NF-κB can contribute to tumor survival. Ultimately, these pathways converge to promote tumor survival by fostering gene proliferation, angiogenesis, and immunosuppression, while inhibiting apoptosis. Created with BioRender.com (accessed on 1 August 2025)
